A lipid-related gene of Homo sapiens (LIPID MAPS Proteome Database).

Summary: The protein encoded by this gene belongs to the phosphoinositide 3-kinase (PI3K) family. PI3-kinases play roles in signaling pathways involved in cell proliferation, oncogenic transformation, cell survival, cell migration, and intracellular protein trafficking. This protein contains a lipid kinase catalytic domain as well as a C-terminal C2 domain, a characteristic of class II PI3-kinases. C2 domains act as calcium-dependent phospholipid binding motifs that mediate translocation of proteins to membranes, and may also mediate protein-protein interactions. The PI3-kinase activity of this protein is sensitive to low nanomolar levels of the inhibitor wortmanin. The C2 domain of this protein was shown to bind phospholipids but not Ca2+, which suggests that this enzyme may function in a calcium-independent manner. [provided by RefSeq, Jul 2008]
Similarity: Contains 1 C2 domain.
Similarity: Contains PI3K/PI4K domain.
Similarity: Contains PIK helical domain.
Reactome pathways: Synthesis of PIPs at the plasma membrane
GO function: ATP binding (IEA); lipid kinase activity (IEA); phosphatidylinositol binding (IEA); phosphotransferase activity, alcohol group as acceptor (IEA)
GO process: phosphatidylinositol-mediated signaling (IEA); phosphatidylinositol phosphorylation (IEA); protein kinase B signaling (IEA)
GO component: endocytic vesicle (IEA)
Domains: Armadillo-type fold; C2 domain; Phosphatidylinositol 3-/4-kinase, catalytic domain; Phosphatidylinositol 3-kinase Ras-binding (PI3K RBD) domain; Phosphatidylinositol 3-kinase, C2 domain; Phosphatidylinositol 3/4-kinase, conserved site; Phosphatidylinositol Kinase; Phosphoinositide 3-kinase, accessory (PIK) domain; Phox homologous domain; Protein kinase-like domain; Ubiquitin-related domain

The entry described above is PIK3C2B, phosphatidylinositol-4-phosphate 3-kinase, catalytic subunit type 2 beta (Homo sapiens).